Pathway figure: Quadruplex-forming oligonucleotide targeted to the VEGF promoter inhibits growth of non-small cell lung cancer cells
Paper: Quadruplex-forming oligonucleotide targeted to the VEGF promoter inhibits growth of non-small cell lung cancer cells. David Muench, et al. PLoS One. 2019;14(1):e0211046. PMC6347295, Fig 10

Caption: VEGFq binds to the VEGF promoter and stabilize the G-quadruplex structure on the opposite stand, this results in downregulation of VEGF transcription. The reduced expression of VEGF failed to activate MAPK pathway, notably the activation of ERK and AKT that has been shown to inhibit autophagy (red arrows). Therefore, by altering the MAPK pathway, VEGFq inhibits proliferation and invasion and promotes autophagic cell death.
